lycopene hydro-lyase (1-hydroxy-1,2-dihydrolycopene-forming)
KEGG reaction R07516

[Equation]
gamma-Carotene + H2O <=> 1'-Hydroxy-gamma-carotene

[Compounds]
H2O (C00001, H2O)
gamma-Carotene (C05435, C40H56)
1'-Hydroxy-gamma-carotene (C15859, C40H58O)

[Substrate-product pairs]
gamma-Carotene / 1'-Hydroxy-gamma-carotene (RC00966)

[Pathways]
Carotenoid biosynthesis (map00906)
Metabolic pathways (map01100)
Biosynthesis of secondary metabolites (map01110)

[Modules]
Okenone biosynthesis, bacteria, lycopene => okenone (M01043)

[Enzymes]
carotenoid 1,2-hydratase (EC 4.2.1.131)

[Orthologs]
carotenoid 1,2-hydratase (crtC, K09844)

[Comment]
hydroxyneurosporene dehydrogenase(crtC)
